Automatic matches of the figure's words to Homo sapiens gene names (unchecked): ARC, MC4R, CRH, TRH, SIM1

Caption: Strategies to overcome leptin resistance (Details in text)Step 1: Modified leptin bypassing normal brain transport or use of intranasal leptinStep 2: Stimulating leptin signaling: Activating STAT3, an important transcription factor recruited during leptin signaling SOCS3 & PTP1B antagonists (inhibition of autoinhibitory factors involved in leptin signaling) Step 3: Melanocortin Mc4 receptor agonist (downstream pathway of leptin signaling exerting anorectic and thermogenic effect )Step 4: Stimulating melanocortin signaling: SIM1 stimulation (a transcription factor that acts as a mediator for the anorectic, but not thermogenic effects of melanocortins)ARC= Arcuate nucleus; PVC= paraventricular nucleus; JAK= Janus kinase; STAT3=Signal transducers and activators of transcription; SOCS3= Suppressor of cytokine signaling-3; PTP1B= Protein tyrosine Phosphatase1 B; α MSH= α Melanocyte stimulating hormone; Mc4R= Melanocortin receptor; TRH= Thyrotrophin Releasing Hormone ;CRH= Corticotrophic Releasing Hormone; SIM1= Single- minded homologue 1.
Paper: Obesity Pharmacotherapy: Current Perspectives and Future Directions. Monika Misra. Curr Cardiol Rev. 2013 Feb;9(1):33-54. PMC3584306, F3
Pathway figure: Obesity Pharmacotherapy: Current Perspectives and Future Directions
